SynGO synapse annotation of Arrb2
GO-CAM causal activity model. Organism: Mus musculus.
Rationale: Fig.1: "β-arrestin2 is required for PP-LFS potentiation of mfEPSCs." - "These data demonstrate that PP-LFS, mGluR1-mediated plasticity of mossy fibre-CA3 synapses is dependent specifically on βarr2." Fig.5: "Deficits in CA1 mGluR-LTD in β-arrestin2-/- neurons." - "In contrast, LTD was absent in recordings from βarr2-/- mice (94±10% compared with baseline, n=17, P=0.03, Fig. 5b,c,f). PP-LFS induced equivalent levels of LTD in βarr1+/+ and βarr1-/- mice (78±8% compared with baseline in βarr1+/+, n=17; 70±8% in βarr1-/-, n=12, P=0.39, Fig. 5d-f). Baseline paired pulse facilitation was not different when comparing βarr2-/- and βarr1-/- mice with wild-type littermate groups (1.45±0.05 for βarr2+/+, n=24; 1.38±0.07 for βarr2-/-, n=17, P=0.46; 1.47±0.05 for βarr1+/+, n=17; 1.56±0.11 for βarr1-/-, n=12, P=0.56, Fig. 5g). These results indicate that mGluR-dependent depression of synaptic transmission in CA1 pyramidal neurons is also dependent on βarr2." Fig.6: "mGluR5 is necessary for LTD induced by synaptic stimulation" - "mGluR5 antagonism by MTEP prevented induction of LTD and resulted in equal recovery of EPSC amplitudes measured 25-30 min post-train in βarr2+/+ and βarr2-/- mice (86±4% in wild type, n=14; 96±5% in knockout, n=19; P=0.27, Fig. 6a,b,g)." - "Expression of mGluR5 in total and membrane-enriched fractions also is not grossly affected in βarr2 knockout animals (Supplementary Fig. 4), and thus it is unlikely that the deficit in PP-LFS LTD in βarr2-/- mice can be attributed to loss of surface-expressed mGluR5." Note: beta-arrestins are known regulators of G-protein coupled receptors.. Experimental description: - All experiments were performed in mice.
Gene products: Arrb2

Annotated activities:
1. activity of Arrb2 [PMID 27886171]
   part of: postsynaptic signal transduction (occurs in glutamatergic synapse (part of hippocampal formation)) [PMID 27886171]